Caption: PI 3-kinase branch of insulin signaling regulates NO production and vasodilation in vascular endothelium. MAP-kinase branch of insulin signaling controls secretion of endothelin-1 (ET-1) and adhesion molecule expression in vascular endothelium. Glucotoxicity, lipotoxicity, and various cytokines activate signaling molecules that inhibit PI3K/Akt signaling. eNOS, endothelial nitric oxide synthase; IRS, insulin receptor substrate; MEK, MAPK kinase; PDK, phosphoinositide-dependent protein kinase; PKC, protein kinase C; IRS, insulin receptor substrate; ERK, extracellular signal-regulated kinase; JNK, C-Jun N-terminal kinase; p70S6K, p70 ribosomal S6 kinase; AP-1, activator protein-1; NO, nitric oxide; and ET-1, endothelin-1.
Paper: Role of Insulin Resistance in Endothelial Dysfunction. Ranganath Muniyappa, et al. Rev Endocr Metab Disord. ;14(1):5-12. PMC3594115, F1
Pathway figure: Role of Insulin Resistance in Endothelial Dysfunction
